ACTA2: innate immunity interactions
Curated in InnateDB. Organism: Homo sapiens.

ACTA2 physically interacts with TSC1 (physical interaction). two hybrid, PMID 17355907
ZMAT3 interacts with ACTA2 (physical association). anti tag coimmunoprecipitation, epithelial cell, embryonic kidney cell line, PMID 26186194